Data on one enzyme class from the literature (BRENDA)
Reaction: (R)-3-Amino-2-methylpropanoate + pyruvate = 2-Methyl-3-oxopropanoate + L-alanine
Reaction and mechanism in Rattus norvegicus: (R)-3-amino-2-methylpropanoate + pyruvate = 2-methyl-3-oxopropanoate + L-alanine (may be identical with alanine-glyoxylate aminotransferase, EC 2.6.1.44) [Kontani 1993]
Natural substrates and products in Rattus norvegicus: (R)-3-amino-2-methylpropanoate + pyruvate -> 2-methyl-3-oxopropanoate + L-alanine (first step in aminoisobutyrate metabolism) [Kakimoto 1969]
Substrates and products in Rattus norvegicus: (R)-3-amino-2-methylpropanoate + glyoxylate <=> 2-methyl-3-oxopropanoate + glycine (with 90% efficiency compared to pyruvate) [Tamaki 2000]; (R)-3-amino-2-methylpropanoate + oxaloacetate <=> 2-methyl-3-oxopropanoate + L-aspartate (with 63% efficiency compared to pyruvate) [Tamaki 2000]; beta-alanine + pyruvate -> malonic semialdehyde + L-alanine (transamination at 66% the rate of (R)-3-amino-2-methylpropanoate) [Tamaki 2000]; overview [Tamaki 2000, Tamaki 1990, Ueno 1990]; no substrate: 2-oxoglutarate [Tamaki 2000, Tamaki 1990, Kakimoto 1969]; gamma-aminobutanoate is neither substrate nor inhibitor [Tamaki 2000]; no substrate: phenylpyruvate [Tamaki 2000, Tamaki 1990]; (R)-3-amino-2-methylpropanoate + glyoxylate -> 2-methyl-3-oxopropanoate + glycine [Tamaki 1990, Kakimoto 1969, Ueno 1990, Kontani 1993]; (R)-3-amino-2-methylpropanoate + oxaloacetate -> 2-methyl-3-oxopropanoate + L-aspartate [Tamaki 1990, Ueno 1990]; (R)-3-amino-2-methylpropanoate + pyruvate -> 2-methyl-3-oxopropanoate + L-alanine [Tamaki 1990, Ueno 1990]; 5-aminolevulinic acid + pyruvate -> 5-oxolevulinic acid + L-alanine [Tamaki 1990, Ueno 1990]; beta-alanine + pyruvate -> malonic semialdehyde + L-alanine [Tamaki 1990, Kakimoto 1969, Ueno 1990]; NG,NG'-dimethyl-(S)-arginine + pyruvate -> ? + L-alanine [Tamaki 1990, Ueno 1990]; (R)-3-amino-2-methylpropanoate + pyruvate -> 2-methyl-3-oxopropanoate + L-alanine (product: i.e. methylmalonyl semialdehyde) [Kakimoto 1969]; (R)-3-amino-2-methylpropanoate + 2-oxo-n-butanoate -> 2-methyl-3-oxopropanoate + 2-amino-n-butanoate [Ueno 1990]; (R)-3-amino-2-methylpropanoate + 2-oxo-n-pentanoate -> 2-methyl-3-oxopropanoate + norvaline [Ueno 1990]; arginine + pyruvate -> 2-oxo-5-guanidinovaleric acid + L-alanine (transamination at 40% the rate of (R)-3-amino-2-methylpropanoate) [Ueno 1990]; DL-3-amino-n-butanoate + pyruvate -> 3-oxobutanoate + L-alanine [Ueno 1990]; glycine + pyruvate -> glyoxylate + L-alanine [Ueno 1990]; (S)-2-aminobutyrate + pyruvate -> 2-oxobutanoate + L-alanine [Kontani 1993]
Cofactors in Rattus norvegicus: pyridoxal 5'-phosphate [Kaneko 1990, Kaneko 1992, Tamaki 1990, Kakimoto 1969, Kontani 1993]; pyridoxal 5'-phosphate (requirement, tightly bound) [Ueno 1990]
Activators (+) in Rattus norvegicus: 2-mercaptoethanol (activation only in the presence of pyridoxal phosphate) [Kakimoto 1969, Ueno 1990]; DTT (activation) [Ueno 1990]
Inhibitors (-) in Rattus norvegicus: alpha-fluoro-beta-alanine [Tamaki 2000]; gabaculine [Tamaki 2000, Tamaki 1990]; gabaculine (i.e. 5-amino-1,3-cyclohexadienylcarboxylate, strong, irreversible, beta-alanine or pyruvate protects, 4-aminobutyrate to a lesser extent, not 2-oxoglutarate) [Kaneko 1990]; 5-Bromouracil (1 M) [Kaneko 1992]; 5-Chlorouracil (0.1 mM) [Kaneko 1992]; 5-Diazouracil (1 M) [Kaneko 1992]; 5-fluorouracil (strong, kinetics) [Kaneko 1992]; 5-fluorouridine (weak) [Kaneko 1992]; 5-Iodouracil (1 M) [Kaneko 1992]; 5-Nitrouracil (0.1 M) [Kaneko 1992]; 5-Thiouracil (1 M, not 2-thiouracil) [Kaneko 1992]; alpha-fluoro-beta-alanine (kinetics) [Kaneko 1992]; Isoorotic acid (1 M) [Kaneko 1992]; no inhibitor: aminouracil; no inhibitor: precursors of beta-alanine or (R)-3-amino-2-methylpropanoate, i.e. orotic acid, uracil, thymine [Kaneko 1992]; pyruvate [Kaneko 1992]; 6-Azauracil (weak, kinetics, not reversible by pyridoxal phosphate) [Tamaki 1990]; 6-azauridine (weak) [Tamaki 1990]; Amino-oxyacetate (strong) [Tamaki 1990]; D-cycloserine [Tamaki 1990]; no inhibitor: dihydrothymine, dihydrouracil, N-carbamoyl-beta-alanine, N-carbamoyl-DL-3-aminoisobutyrate; no inhibitor: precursors of beta-alanine or (R)-3-amino-2-methylpropanoate, i.e. orotic acid, uracil, thymine [Tamaki 1990]; GSH (weak) [Ueno 1990]; L-cysteine [Ueno 1990]; (R)-3-Amino-2-methylpropanoate (beta-alanine as substrate) [Kontani 1993]; (S)-2-aminobutyrate (beta-alanine as substrate) [Kontani 1993]; (S)-alanine (with beta-alanine + glyoxylate as substrate, not (R)-isomer) [Kontani 1993]; 5-aminolevulinic acid (beta-alanine as substrate) [Kontani 1993]; 5-fluorouracil [Kontani 1993]; 6-Azathymine (weak) [Kontani 1993]; 6-Azauracil [Kontani 1993]; beta-Alanine (with (S)-alanine + glyoxylate as substrate) [Kontani 1993]; glyoxylate (at high concentrations) [Kontani 1993]; NG,NG'-dimethyl-(S)-arginine (beta-alanine as substrate) [Kontani 1993]; pyruvate (at high concentrations) [Kontani 1993]
Ki in Rattus norvegicus: gamma-aminobutanoate is neither substrate nor inhibitor [Tamaki 2000]
KM in Rattus norvegicus: 0.45 mM for pyruvate (pH 8.8, 37°C) [Tamaki 1990]; 0.81 mM for beta-Alanine [Tamaki 1990]; 0.81 mM for beta-Alanine (pH 8.8, 37°C) [Kakimoto 1969]
Specific activity in Rattus norvegicus: assay principle [Tamaki 2000]; 11.3 µmol/min/mg (pH 8.8, 37°C) [Tamaki 2000]; 1.14 µmol/min/mg (pH 8.8, 37°C) [Ueno 1990]
Localisation in Rattus norvegicus: cytoplasm [Tamaki 1990, Ueno 1990]; mitochondrion [Abe 2014]
Source tissue in Rattus norvegicus: liver [Tamaki 2000, Kaneko 1990, Kaneko 1992, Tamaki 1990, Kakimoto 1969, Ueno 1990, Kontani 1993]; distribution in rat tissue [Tamaki 1990]; brain (distributed throughout the brain, with high expression in the retrosplenial cortex and in hippocampal neurons) [Abe 2014]; neuron (distributed throughout the brain, with high expression in the retrosplenial cortex and in hippocampal neurons) [Abe 2014]
Subunits in Rattus norvegicus: tetramer (4 * 52000, SDS-PAGE) [Tamaki 2000, Tamaki 1990]; tetramer (cross-linking experiments: tetramer composed of two dimers) [Tamaki 1990]; tetramer (4 * 50000, reductive SDS-PAGE) [Ueno 1990]
Molecular weight in Rattus norvegicus: 52000 Da (4 * 52000, SDS-PAGE) [Tamaki 2000, Tamaki 1990]; 220000 Da (gel filtration) [Tamaki 2000, Tamaki 1990]; 50000 Da (4 * 50000, reductive SDS-PAGE) [Ueno 1990]; 180000 Da (gel filtration) [Ueno 1990, Kontani 1993]
pH optimum in Rattus norvegicus: 9.5 [Tamaki 2000, Tamaki 1990]; pI: 6.7 [Tamaki 1990]
Temperature optimum in Rattus norvegicus: 37 °C (assay at) [Kaneko 1990, Kaneko 1992, Tamaki 1990, Kakimoto 1969, Ueno 1990, Kontani 1993]
Storage in Rattus norvegicus: 4°C, 0.05 mg protein/ml, in 0.1 M potassium phosphate buffer, pH 7, 1 mM EDTA, 2 mM 2-mercaptoethanol, about 50% loss of activity within a few days, 80% loss within 1 week [Tamaki 2000, Tamaki 1990]; -20°C, concentrated enzyme solution, in 5% polyethylene glycol plus 1 mg/ml pyridoxal 5'-phosphate, several months [Ueno 1990]; 4°C, concentrated enzyme solution, several days [Ueno 1990]
Natural substrates and products in Sus scrofa: (R)-3-amino-2-methylpropanoate + pyruvate -> 2-methyl-3-oxopropanoate + L-alanine (first step in aminoisobutyrate metabolism) [Kakimoto 1969]
Substrates and products in Sus scrofa: (R)-3-amino-2-methylpropanoate + glyoxylate -> 2-methyl-3-oxopropanoate + glycine (with 50% efficiency compared to pyruvate) [Kakimoto 1969]; (R)-3-amino-2-methylpropanoate + pyruvate -> 2-methyl-3-oxopropanoate + L-alanine [Kakimoto 1969]; 4-aminobutanoate + pyruvate -> succinic semialdehyde + L-alanine (transamination at 19% the rate of (R)-3-amino-2-methylpropanoate) [Kakimoto 1969]; beta-alanine + pyruvate -> malonic semialdehyde + L-alanine (transamination at 66% the rate of (R)-3-amino-2-methylpropanoate) [Kakimoto 1969]; DL-alpha-ethyl-beta-alanine + pyruvate -> 2-ethyl-3-oxopropanoate + L-alanine (transamination at 33% the rate of (R)-3-amino-2-methylpropanoate) [Kakimoto 1969]; no substrate: 2-oxoglutarate [Kakimoto 1969]; no substrate: 5-amino-n-pentanoate, 6-aminohexanoate, DL-3-aminobutyrate, oxaloacetate [Kakimoto 1969]
Cofactors in Sus scrofa: pyridoxal 5'-phosphate [Kakimoto 1969]
Activators (+) in Sus scrofa: 2-mercaptoethanol (activation only in the presence of pyridoxal phosphate) [Kakimoto 1969]
Inhibitors (-) in Sus scrofa: hydroxylamine [Kakimoto 1969]
Specific activity in Sus scrofa: 0.093 µmol/min/mg (pH 8.8, 37°C) [Kakimoto 1969]
Source tissue in Sus scrofa: liver [Kakimoto 1969]
pH optimum in Sus scrofa: 9 [Kakimoto 1969]
pH range in Sus scrofa: 7.5-10.6 (about half-maximal activity at pH 7.5 and pH 10.6) [Kakimoto 1969]
Temperature optimum in Sus scrofa: 37 °C (assay at) [Kakimoto 1969]
Storage in Sus scrofa: -20°C, at least 1 month [Kakimoto 1969]
Natural substrates and products in Cavia porcellus: (R)-3-amino-2-methylpropanoate + pyruvate -> 2-methyl-3-oxopropanoate + L-alanine (first step in aminoisobutyrate metabolism) [Kakimoto 1969]
Substrates and products in Cavia porcellus: (R)-3-amino-2-methylpropanoate + pyruvate <=> 2-methyl-3-oxopropanoate + L-alanine (best substrate among omega-amino acids, highly specific for D-isomer) [Kakimoto 1969]
Source tissue in Cavia porcellus: kidney [Kakimoto 1969]; liver [Kakimoto 1969]; distribution in guinea pig tissue [Kakimoto 1969]
Temperature optimum in Cavia porcellus: 37 °C (assay at) [Kakimoto 1969]
Natural substrates and products in Homo sapiens: (R)-3-amino-2-methylpropanoate + pyruvate -> 2-methyl-3-oxopropanoate + L-alanine (first step in aminoisobutyrate metabolism) [Kakimoto 1969]
Substrates and products in Homo sapiens: (R)-3-amino-2-methylpropanoate + pyruvate -> 2-methyl-3-oxopropanoate + L-alanine [Kakimoto 1969]
Source tissue in Homo sapiens: liver [Kakimoto 1969]
Temperature optimum in Homo sapiens: 37 °C (assay at) [Kakimoto 1969]

Enzyme: EC 2.6.1.40: (R)-3-amino-2-methylpropionate-pyruvate transaminase.
Class: Transferases > Transferring nitrogenous groups > Transaminases
Synonyms: aminotransferase, D-3-aminoisobutyrate-pyruvate, beta-aminoisobutyrate-pyruvate aminotransferase, D-3-aminoisobutyrate-pyruvate aminotransferase, D-3-aminoisobutyrate-pyruvate transaminase, D-AIB AT, D-BAIB aminotransferase, EC 2.6.1.61
BRENDA pathways: alanine metabolism; arginine metabolism; glutamate and glutamine metabolism; glycine metabolism; pyrimidine metabolism
KEGG pathways: Alanine, aspartate and glutamate metabolism; Arginine and proline metabolism; Porphyrin metabolism; Propanoate metabolism; Valine, leucine and isoleucine degradation; beta-Alanine metabolism
MetaCyc pathways: 4-aminobutanoate degradation IV; L-arginine degradation IX (arginine:pyruvate transaminase pathway); beta-alanine biosynthesis II; beta-alanine degradation II; glycine biosynthesis III
Protein in Rattus norvegicus: studied in [Tamaki 2000, Kaneko 1990, Kaneko 1992, Tamaki 1990, Kakimoto 1969, Ueno 1990, Kontani 1993]; Agxt2 (Q64565) [Abe 2014]
Names used in Rattus norvegicus: D-AIB AT [Abe 2014]
Protein in Sus scrofa: studied in [Kakimoto 1969]
Protein in Cavia porcellus: studied in [Kakimoto 1969]
Protein in Homo sapiens: studied in [Kakimoto 1969]

References:
[Tamaki 2000] Tamaki, N.; Sakata, S.F.; Matsuda, K. Purification, properties, and sequencing of aminoisobutyrate aminotransferases from rat liver (2000), Methods Enzymol., 324, 376-389.
[Kaneko 1990] Kaneko, M.; Fujimoto, S.; Kikugawa, M.; Tamaki, N. Irreversible inhibition of D-3-aminoisobutyrate-pyruvate aminotransferase by gabaculine (1990), FEBS Lett., 276, 115-118.
[Kaneko 1992] Kaneko, M.; Kontani, Y.; Kikugawa, M.; Tamaki, N. Inhibition of D-3-aminoisobutyrate-pyruvate aminotransferase by 5-fluorouracil and alpha-fluoro-beta-alanine (1992), Biochim. Biophys. Acta, 1122, 45-49.
[Tamaki 1990] Tamaki, N.; Kaneko, M.; Mizota, C.; Kikugawa, M.; Fujimoto, S. Purification, characterization and inhibition of D-3-aminoisobutyrate aminotransferase from the rat liver (1990), Eur. J. Biochem., 189, 39-45.
[Kakimoto 1969] Kakimoto, Y.; Taniguchi, K.; Sano, I. D-beta-Aminoisobutyrate:pyruvate aminotransferase in mammalian liver and excretion of beta-aminoisobutyrate by man (1969), J. Biol. Chem., 244, 335-340.
[Ueno 1990] Ueno, S.I.; Morino, H.; Sano, A.; Kakimoto, Y. Purification and characterization of D-3-aminoisobutyrate-pyruvate aminotransferase from rat liver (1990), Biochim. Biophys. Acta, 1033, 169-175.
[Kontani 1993] Kontani, M.; Kaneko, M.; Kikugawa, M.; Fujimoto, S.; Tamaki, N. Identity of D-3-aminoisobutyrate-pyruvate aminotransferase with alanine-glyoxylate aminotransferase 2 (1993), Biochim. Biophys. Acta, 1156, 161-166.
[Abe 2014] Abe, M.; Ochi, S.; Mori, Y.; Yamazaki, K.; Ishimaru, T.; Yoshino, Y.; Fukuhara, R.; Tanimukai, S.; Matsuda, S.; Ueno, S. Distribution of D-3-aminoisobutyrate-pyruvate aminotransferase in the rat brain (2014), BMC Neurosci., 15, 53.